Mathematical Modeling of Ligand Competition at the Cell–Extracellular Matrix Interface (BioModels MODEL2211300001)

Modeling the competition of two ligands which have the ability to bind to the same receptor. Example is given from ECM proteins fibronectin and von Willebrand factor and their common receptor integrin alpha v beta 3.
Publication: Win, Lose, or Tie: Mathematical Modeling of Ligand Competition at the Cell-Extracellular Matrix Interface. | Zeynep Karagöz, Geuens T, LaPointe VLS, van Griensven M, Carlier A | Frontiers in bioengineering and biotechnology 2021 , Volume 9 , DOI: 10.3389/fbioe.2021.657244

Format: Python (3.6)

Annotations: is (1 statement); BioModels Database MODEL2211300001; isDescribedBy (1 statement)